HNRNPA3P6 (Homo sapiens): relations recorded in Comparative Toxicogenomics Database

HNRNPA3P6 is affected by 3,3',5,5'-tetrabromobisphenol A [PMID 33476716].